Target: PPM1B
Organism: Homo sapiens
Identifier: O75688
Protein name: Protein phosphatase 1B

Regulation collected from pathway and interaction resources:
CDK6 (Cyclin-dependent kinase 6) acts on PPM1B [HPRD, PhosphoPoint, SPIKE; PMID 10934208, 16713569]
ABL1 (Tyrosine-protein kinase ABL1) acts on PPM1B [Kinexus; PMID 17164333]
CDK2 (Cyclin-dependent kinase 2) acts on PPM1B [HPRD, PhosphoPoint; PMID 10934208]
IKBKB (Inhibitor of nuclear factor kappa-B kinase subunit beta) acts on PPM1B [HPRD, InnateDB, PhosphoPoint; PMID 14585847]
MAP3K7 (Mitogen-activated protein kinase kinase kinase 7) acts on PPM1B [HPRD, InnateDB, PhosphoPoint; PMID 11104763]
PRKACA (cAMP-dependent protein kinase catalytic subunit alpha) acts on PPM1B [PhosphoSite, iPTMnet; PMID 23756813]
AR (Androgen receptor) regulates transcription of PPM1B [HTRIdb; PMID 20610535]
FOXP3 (Forkhead box protein P3) regulates transcription of PPM1B [HTRIdb; PMID 20554955]
Phosphorylation at Ser195 by PRKACA [PhosphoSite]
Phosphorylation at Tyr367 by ABL1 [KEA; PMID 17164333]
Binding partners, no direction known: ARRB2 [IntAct, Lit-BM-17; PMID 17620599, 25241761]; CHUK [InnateDB, Lit-BM-17; PMID 14585847, 25241761]; IKBKG [HPRD, InnateDB, SPIKE; PMID 14585847, 16189514]

Intercellular roles and location: intracellular
NetPath pathways: Tumor necrosis factor (TNF) alpha